Receptor: LRRTM4
Organism: Homo sapiens
Protein name: Leucine-rich repeat transmembrane neuronal protein 4

Ligands in cell-cell communication lists:
LRRC4C (Leucine-rich repeat-containing protein 4C): listed by Cellinker (via LIANA), NicheNet v2
NRXN1 (Neurexin-1): listed by CellChatDB v2, ConnectomeDB2025; NRXN signalling; cell-cell contact; inferred from the human pair; PMID 20519524, 20064387, 20064388, 23911103, 31995730
GPC1 (Glypican-1): listed by ConnectomeDB2025; inferred from the human pair; PMID 23911103
GPC3 (Glypican-3): listed by ConnectomeDB2025; inferred from the human pair; PMID 23911103
GPC4 (Glypican-4): listed by ConnectomeDB2025; inferred from the human pair; PMID 23911103
GPC5 (Glypican-5): listed by ConnectomeDB2025; inferred from the human pair; PMID 23911103
GPC6 (Glypican-6): listed by ConnectomeDB2025; inferred from the human pair; PMID 23911103
NRXN2 (Neurexin-2): listed by CellChatDB v2; NRXN signalling; cell-cell contact; PMID 20519524, 20064387, 20064388
NRXN3 (Neurexin-3): listed by CellChatDB v2; NRXN signalling; cell-cell contact; PMID 20519524, 20064387, 20064388
PTPRS (Receptor-type tyrosine-protein phosphatase S): listed by CellChatDB v2; PTPR signalling; cell-cell contact; PMID 31995730